Regulation of angiogenesis by microRNAs (miRNAs)
Gene regulation by RNA binding proteins and microRNAs in angiogenesis. Sung-Hee Chang, et al. Trends Mol Med. ;17(11):650-658. PMC3625859, F3

Regulation of angiogenesis by microRNAs (miRNAs). Multiple miRNAs regulate the angiogenic responses to growth factors or hypoxia. (a) Endothelial miRNAs that promote angiogenesis include miR-296, miR-132, miR-126, the miR-17-92 cluster, miR-130a and miR-210. By contrast, endothelial miRNAs that inhibit angiogenesis are miR-92a, miR-221 and miR-222. (b) The miR-17-92 cluster and miR-378 in tumor cells promote angiogenesis by repressing antiangiogenic factors. Suspected targets and regulators for each miRNAs are indicated. The vascular endothelial growth factor (VEGF) pathway can be regulated at multiple levels by miRNAs (a). miR-126 promotes VEGF signaling by repressing SPRED1, a negative regulator of the MAPK pathway, and by repressing PI3KR2, a negative regulator of the PI3K pathway. miR-132 represses the expression of p120RasGAP, which is a negative regulator of Ras and thereby induces neovascularization. miR-296 represses the expression of HGS, which regulates the intracellular sorting of activated VEGFR2 to lysosomes.

Candidate Homo sapiens genes, from OCR of the figure and alias matching: MYC, HGS, SPRED1, SUFU
